NTN5 (Homo sapiens): relations recorded in Comparative Toxicogenomics Database

NTN5 is affected by 17beta-estradiol [PMID 31614463]; N(alpha)-methyl-L-tryptophan [PMID 31054353]; benzo[a]pyrene [PMID 27901495, 30157460, 32234424]; benzo[e]pyrene [PMID 30157460]; bis(2-ethylhexyl) phthalate [PMID 31163220]; carbamazepine [PMID 25979313]; methapyrilene [PMID 30157460]; propanal [PMID 26079696]; silicon dioxide [PMID 23806026, 25895662]; valproic acid [PMID 25979313, 29154799].